Coagulation leads to Thrombosis and Disseminated Intravascular Coagulation
Key event relationship 2290, AOP-Wiki
Upstream event: Coagulation
Downstream event: Thrombosis and Disseminated Intravascular Coagulation

Taxa (evidence): Homo sapiens (high)
Life stages: All life stages (high)
Sex: Unspecific (high)

Part of:
- Binding to ACE2 leading to thrombosis and disseminated intravascular coagulation (AOP 379)

Description:
Many regulators are involved in coagulation system. Plasmin is one of the modulators required for dissolution of the fibrin clot. Plasmin is activated by tissue plasminogen activator (tPA) and urokinase plasminogen activation (uPA). SERPINs inhibit thrombin, plasmin and tPA. For example, SERPINE1 or plasminogen activator inhibitor-1 (PAI-1) inhibits tPA/uPA and results in hypofibrinolysis (Bernard I et al., 2021). In addition, SERPING1 inhibits FXII, and thus down-regulation of SERPING1 lifts suppression of FXII of the intrinsic coagulation cascade (Garvin et al., 2020). Protein C, protein S and thrombomodulin degrade FVa and FVIIIa. [Ref. IPA, Coagulation System, version60467501, release date: 2020-11-19]

Evidence collection:
The references were searched with terms “coagulation” and “thrombosis” in NCBI database. The fact that coagulation leads to thrombosis and disseminated intravascular coagulation (DIC) is known in general. The relationship between coagulation and thrombosis and DIC have been discussed in CIAO project as well in the scope of COVID-19.

Biological plausibility:
Overexpression of procoagulant molecules, among which tissue factor is the most well studied, induces thrombosis. Thrombotic complications include disseminated intravascular coagulation (DIC) (Tsantes, Petrou et al. 2024).

Empirical evidence:
Coagulation induced by activation of polymorphonuclear leucocytes leads to thrombosis and coagulopathy (Barrett, Hsu et al. 2018).

Uncertainties and inconsistencies:
It is unclear how the balance between coagulation and hemolysis is involved in the induction of thrombosis and DIC.

Quantitative understanding:
Not well known

Response-response relationship:
Not well known

Time scale:
Not well known

Feedback loops:
Decreased fibrinolysis is involved in coagulation system. Coagulopathy induced by excess coagulation may be key for thrombosis and disseminated intravascular coagulation. (Mast AE et al., 2021, Garvin MR et al.,2020).

Taxonomic applicability:
This KER applies to Homo sapiens (Tsantes, Petrou et al. 2024).

References:
Barrett, C. D., A. T. Hsu, C. D. Ellson, Y. M. B, Y. W. Kong, J. D. Greenwood, S. Dhara, M. D. Neal, J. L. Sperry, M. S. Park, M. J. Cohen, B. S. Zuckerbraun and M. B. Yaffe (2018). "Blood clotting and traumatic injury with shock mediates complement-dependent neutrophil priming for extracellular ROS, ROS-dependent organ injury and coagulopathy." Clin Exp Immunol 194(1): 103-117.
Bernard I, Limonta D, Mahal LK, Hobman TC. Endothelium Infection and Dysregulation by SARS-CoV-2: Evidence and Caveats in COVID-19. Viruses. 2021; 13(1):29. DOI: https://doi.org/10.3390/v13010029
Garvin et al. A mechanistic model and therapeutic interventions for COVID-19 involving a RAS-mediated bradykinin storm. eLife 2020;9:e59177. DOI: https://doi.org/10.7554/eLife.59177
Mast AE, Wolberg AS, Gailani D, Garvin MR, Alvarez C, Miller JI, Aronow B, Jacobson D (2021) SARS-CoV-2 suppresses anticoagulant and fibrinolytic gene expression in the lung. eLife 10:e64330. doi:10.7554/eLife.64330
Tsantes, A. G., E. Petrou, K. A. Tsante, R. Sokou, F. Frantzeskaki, A. Domouchtsidou, A. E. Chaldoupis, S. P. Fortis, D. Piovani, G. K. Nikolopoulos, N. Iacovidou, S. Bonovas, G. Samonis and A. E. Tsantes (2024). "Cancer-Associated Thrombosis: Pathophysiology, Laboratory Assessment, and Current Guidelines." Cancers (Basel) 16(11).